Porphyrin and chlorophyll metabolism

ModelSEED model template for human. Each reaction is followed by the functional roles that bring it into a model.

2 5-Aminolevulinate => 2 H2O + H+ + Porphobilinogen (rxn00029; conditional)
  requires: Porphobilinogen synthase (EC 4.2.1.24)
H2O + 4 Porphobilinogen => 4 NH3 + Hydroxymethylbilane (rxn00060; conditional)
  requires: Porphobilinogen deaminase (EC 2.5.1.61)
Hydroxymethylbilane <=> H2O + UroporphyrinogenIII (rxn02264; conditional)
  requires: Uroporphyrinogen-III synthase (EC 4.2.1.75)
2 S-Adenosyl-L-methionine + UroporphyrinogenIII <=> 2 S-Adenosyl-homocysteine + H+ + Precorrin 2 (rxn02287; conditional)
NAD + Precorrin 2 <=> NADH + 2 H+ + Sirohydrochlorin (rxn02774; conditional)
Co2+ + Sirohydrochlorin <=> 2 H+ + Cobalt-precorrin 2 (rxn04045; conditional)
  requires: Sirohydrochlorin cobaltochelatase (EC 4.99.1.3) OR Sirohydrochlorin cobaltochelatase CbiK (EC 4.99.1.3)
2 H2O + NAD + 2 Vitamin B12r <=> NADH + 2 H+ + 2 Aquacobalamin (rxn00072; conditional)
NAD + 2 Cbl <=> NADH + 2 Vitamin B12r (rxn00074; conditional)
  requires: Cob(II)alamin reductase
NADPH + 2 H+ + 2 Aquacobalamin <=> 2 H2O + NADP + 2 Vitamin B12r (rxn00080; conditional)
Pyruvate + 5-Aminolevulinate <=> L-Alanine + 4,5-Dioxopentanoate (rxn01628; conditional)
5-Aminolevulinate <=> L-Glutamate1-semialdehyde (rxn01629; conditional)
  requires: Glutamate-1-semialdehyde aminotransferase (EC 5.4.3.8)
2 UDPglucuronate + Bilirubin <=> 2 UDP + Bilirubin-bisglucuronoside (rxn01721; conditional)
2 H2O + Bilirubin-bisglucuronoside + 3 AH2 <=> D-Urobilinogen + 2 beta-D-Glucuronic acid + 3 A (rxn15504; gapfilling)
O2 + 2 D-Urobilinogen <=> 2 H2O + 2 D-Urobilin (rxn00051; gapfilling)
NAD + Bilirubin <=> NADH + H+ + Biliverdin (rxn01722; conditional)
2 H+ + Biliverdin + Reducedferredoxin <=> 15,16-Dihydrobiliverdin + Oxidizedferredoxin (rxn06981; conditional)
2 H+ + 15,16-Dihydrobiliverdin + Reducedferredoxin <=> (3Z)-Phycoerythrobilin + Oxidizedferredoxin (rxn06982; conditional)
(3Z)-Phycocyanobilin <=> (3Z)-Phycoerythrobilin (rxn11640; gapfilling)
NADP + Bilirubin <=> NADPH + H+ + Biliverdin (rxn01723; conditional)
O2 + 2 Bilirubin <=> 2 H2O + 2 Biliverdin (rxn01724; conditional)
2 H+ + Siroheme <=> Sirohydrochlorin + Fe+2 (rxn02056; conditional)
  requires: Sirohydrochlorin ferrochelatase (EC 4.99.1.4)
O2 + 4 H+ + 4 Fe+2 <=> 2 H2O + 4 Fe+3 (rxn00056; conditional)
  requires: Ferroxidase (EC 1.16.3.1)
NADP + HCN + Cbl <=> NADPH + Dicopac (rxn02151; conditional)
Nicotinate ribonucleotide + Dimethylbenzimidazole <=> H+ + Niacin + alpha-Ribazole 5'-phosphate (rxn02897; conditional)
  requires: Nicotinate-nucleotide--dimethylbenzimidazole phosphoribosyltransferase (EC 2.4.2.21)
H2O + alpha-Ribazole 5'-phosphate => Phosphate + alpha-Ribazole (rxn03150; conditional)
  requires: Alpha-ribazole-5'-phosphate phosphatase (EC 3.1.3.73)
alpha-Ribazole + Adenosylcobinamide-GDP <=> 2 H+ + GMP + Calomide (rxn03538; conditional)
  requires: Cobalamin synthase
2 S-Adenosyl-L-methionine + Precorrin 6B <=> CO2 + 2 S-Adenosyl-homocysteine + 2 H+ + Precorrin 8 (rxn03491; conditional)
  requires: Cobalt-precorrin-6y C15-methyltransferase [decarboxylating] (EC 2.1.1.-) OR Cobalt-precorrin-6y C5-methyltransferase (EC 2.1.1.-)
2 H+ + Precorrin 8 <=> Hydrogenobyrinate (rxn03512; conditional)
  requires: Cobalt-precorrin-8x methylmutase (EC 5.4.1.2)
2 H2O + 2 ATP + 2 L-Glutamine + Hydrogenobyrinate <=> 2 ADP + 2 Phosphate + 2 L-Glutamate + 2 H+ + Hydrogenobyrinate diamide (rxn06887; conditional)
H2O + ATP + Co2+ + Hydrogenobyrinate diamide <=> ADP + Phosphate + 2 H+ + Cob(II)yrinate diamide (rxn03542; conditional)
  requires: Aerobic cobaltochelatase CobS subunit (EC 6.6.1.2) OR Aerobic cobaltochelatase CobT subunit (EC 6.6.1.2) OR cobaltochelatase (EC 6.6.1.2)
FMNH2 + 2 Cob(II)yrinate diamide <=> FMN + 3 H+ + 2 Cob(I)yrinate diamide (rxn11650; conditional)
  requires: 5,6-dimethylbenzimidazole synthase, flavin destructase family
ATP + 2 H+ + Cob(I)yrinate diamide <=> Triphosphate + Adenosyl cobyrinate diamide (rxn03535; conditional)
  requires: Cob(I)alamin adenosyltransferase PduO (EC 2.5.1.17) OR Cob(I)alamin adenosyltransferase (EC 2.5.1.17)
4 H2O + 4 ATP + 4 L-Glutamine + Adenosyl cobyrinate diamide <=> 4 ADP + 4 Phosphate + 4 L-Glutamate + 6 H+ + Adenosylcobyric acid (rxn03540; conditional)
  requires: Cobyric acid synthase
1-Aminopropan-2-ol + Adenosylcobyric acid <=> H2O + Adenosyl cobinamide (rxn03541; conditional)
  requires: Adenosylcobinamide amidohydrolase (EC 3.5.1.90)
ATP + Adenosyl cobinamide <=> ADP + H+ + Adenosyl cobinamide phosphate (rxn03536; conditional)
  requires: Adenosylcobinamide-phosphate guanylyltransferase (EC 2.7.7.62)
GTP + H+ + Adenosyl cobinamide phosphate <=> PPi + Adenosylcobinamide-GDP (rxn03537; conditional)
  requires: Adenosylcobinamide-phosphate guanylyltransferase (EC 2.7.7.62)
NADP + Precorrin 6B <=> NADPH + H+ + Precorrin 6A (rxn03492; conditional)
  requires: Cobalt-precorrin-6x reductase (EC 1.3.1.54)
S-Adenosyl-L-methionine + Cobalt-precorrin 3 <=> S-Adenosyl-homocysteine + H+ + Cobalt-precorrin 4 (rxn04047; conditional)
  requires: Cobalt-precorrin-3b C17-methyltransferase OR precorrin-3B C17-methyltransferase (EC 2.1.1.131)
S-Adenosyl-L-methionine + H+ + Cobalt-precorrin 4 <=> S-Adenosyl-homocysteine + Cobalt-precorrin 5 (rxn04048; conditional)
  requires: Cobalt-precorrin-4 C11-methyltransferase (EC 2.1.1.133)
H2O + Cobalt-precorrin 5 <=> Acetaldehyde + Cobalt-precorrin 5B (rxn07586; conditional)
  requires: Cobalamin biosynthesis protein CbiG
S-Adenosyl-L-methionine + Cobalt-precorrin 5B <=> S-Adenosyl-homocysteine + 2 H+ + Cobalt-precorrin 6 (rxn07587; conditional)
  requires: Cobalt-precorrin-6 synthase, anaerobic
NADPH + 2 H+ + Cobalt-precorrin 6 <=> NADP + Cobalt-precorrin 6B (rxn04050; conditional)
  requires: Cobalt-precorrin-6x reductase (EC 1.3.1.54)
O2 + 2 Urobilinogen <=> 2 H2O + 2 I-Urobilin (rxn04148; gapfilling)
O2 + 2 L-Urobilinogen <=> 2 H2O + 2 L-Urobilin (rxn04149; gapfilling)
ATP + L-Threonine => ADP + H+ + L-Threonine phosphate (rxn04386; conditional)
ATP + L-Threonine <=> ADP + H+ + L-Threonine phosphate (rxn04386; gapfilling)
H+ + L-Threonine phosphate => CO2 + (R)-1-Aminopropan-2-yl phosphate (rxn04385; conditional)
  requires: L-threonine 3-O-phosphate decarboxylase (EC 4.1.1.81)
ATP + (R)-1-Aminopropan-2-yl phosphate + Adenosylcobyric acid <=> ADP + Phosphate + H+ + Adenosyl cobinamide phosphate (rxn04384; conditional)
  requires: Adenosylcobinamide-phosphate synthase
ATP + H+ + Cobinamide <=> Triphosphate + Adenosyl cobinamide (rxn05029; conditional)
  requires: Cob(I)alamin adenosyltransferase PduO (EC 2.5.1.17) OR Cob(I)alamin adenosyltransferase (EC 2.5.1.17)
GTP + Adenosyl cobinamide <=> GDP + H+ + Adenosyl cobinamide phosphate (rxn04413; conditional)
  requires: Adenosylcobinamide-phosphate guanylyltransferase (EC 2.7.7.62)
S-Adenosyl-L-methionine + Cobalt-precorrin 6B <=> S-Adenosyl-homocysteine + H+ + Cobalt-precorrin 7 (rxn07588; conditional)
  requires: Cobalt-precorrin-6y C5-methyltransferase (EC 2.1.1.-)
S-Adenosyl-L-methionine + Cobalt-precorrin 7 <=> CO2 + S-Adenosyl-homocysteine + Cobalt-precorrin 8 (rxn07589; conditional)
  requires: Cobalt-precorrin-6y C15-methyltransferase [decarboxylating] (EC 2.1.1.-)
H+ + Cobalt-precorrin 8 <=> Cobyrinate (rxn04052; conditional)
  requires: Cobalt-precorrin-8x methylmutase (EC 5.4.1.2)
2 H2O + 2 ATP + 2 L-Glutamine + Cobyrinate <=> 2 ADP + 2 Phosphate + 2 L-Glutamate + 2 H+ + Cob(II)yrinate diamide (rxn06979; conditional)
  requires: Cobyrinic acid A,C-diamide synthase
ATP + L-Glutamate + tRNA-Glu => PPi + AMP + H+ + L-Glutamyl-tRNA-Glu (rxn06937; conditional)
  requires: Glutamyl-tRNA synthetase (EC 6.1.1.17)
NADPH + H+ + L-Glutamyl-tRNA-Glu <=> NADP + L-Glutamate1-semialdehyde + tRNA-Glu (rxn06591; conditional)
  requires: Glutamyl-tRNA reductase (EC 1.2.1.70)
H2O + Pheophorbide a <=> CO2 + Methanol + Pyropheophorbide a (rxn13971; conditional)
Protoporphyrin + Fe+2 <=> Heme + 2 H+ (rxn00224; conditional)
  requires: Ferrochelatase, protoheme ferro-lyase (EC 4.99.1.1)
H2O + Heme + Farnesyldiphosphate <=> PPi + hemeO (rxn05120; conditional)
  requires: Heme O synthase, protoheme IX farnesyltransferase (EC 2.5.1.-) COX10-CtaB
H2O + Heme + Farnesyldiphosphate <=> PPi + hemeO (rxn05120; gapfilling)
H2O + Heme + Farnesyldiphosphate <=> PPi + hemeO (rxn05120; gapfilling)
Hydroxymethylbilane <=> H2O + UroporphyrinogenI (rxn02265; gapfilling)
4 H+ + UroporphyrinogenI <=> 4 CO2 + CoproporphyrinogenI (rxn03384; conditional)
  requires: Uroporphyrinogen III decarboxylase (EC 4.1.1.37)
4 H+ + UroporphyrinogenIII <=> 4 CO2 + CoproporphyrinogenIII (rxn02288; conditional)
  requires: Uroporphyrinogen III decarboxylase (EC 4.1.1.37)
O2 + 2 H+ + CoproporphyrinogenIII <=> 2 H2O + 2 CO2 + ProtoporphyrinogenIX (rxn02303; conditional)
  requires: Hypothetical radical SAM family enzyme in heat shock gene cluster, similarity with CPO of BS HemN-type OR Coproporphyrinogen III oxidase, aerobic (EC 1.3.3.3)
3 O2 + 2 ProtoporphyrinogenIX <=> 6 H2O + 2 Protoporphyrin (rxn02304; conditional)
  requires: Protoporphyrinogen IX oxidase, aerobic, HemY (EC 1.3.3.4)
H2O + ATP + Mg + Protoporphyrin <=> ADP + Phosphate + 3 H+ + Mg-protoporphyrin IX (rxn02733; conditional)
  requires: Protoporphyrin IX Mg-chelatase subunit I (EC 6.6.1.1) OR Protoporphyrin IX Mg-chelatase subunit H (EC 6.6.1.1) OR Protoporphyrin IX Mg-chelatase subunit D (EC 6.6.1.1) OR magnesium chelatase (EC 6.6.1.1)
S-Adenosyl-L-methionine + Mg-protoporphyrin IX <=> S-Adenosyl-homocysteine + Mg-Protoporphyrin IX 13-monomethyl ester (rxn02959; conditional)
  requires: Mg-protoporphyrin O-methyltransferase (EC 2.1.1.11)
NADPH + O2 + H+ + Mg-Protoporphyrin IX 13-monomethyl ester <=> H2O + NADP + 13(1)-Hydroxy-Mg-protoporphyrin IX 13-monomethyl ester (rxn04152; conditional)
  requires: Mg protoporphyrin IX monomethyl ester oxidative cyclase (aerobic) (EC 1.14.13.81)
NADPH + O2 + H+ + 13(1)-Hydroxy-Mg-protoporphyrin IX 13-monomethyl ester <=> 2 H2O + NADP + 13(1)-Oxo-Mg-protoporphyrin IX 13-monomethyl ester (rxn04153; conditional)
  requires: Mg protoporphyrin IX monomethyl ester oxidative cyclase (aerobic) (EC 1.14.13.81)
S-Adenosyl-L-methionine + Precorrin 2 <=> S-Adenosyl-homocysteine + H+ + Precorrin 3A (rxn02775; conditional)
  requires: Cobalt-precorrin-2 C20-methyltransferase (EC 2.1.1.130) OR precorrin-2 C20-methyltransferase (EC 2.1.1.130)
NADH + O2 + 2 H+ + Precorrin 3A <=> H2O + NAD + Precorrin 3B (rxn03532; conditional)
S-Adenosyl-L-methionine + Precorrin 3B <=> S-Adenosyl-homocysteine + 2 H+ + Precorrin 4 (rxn03513; conditional)
  requires: Cobalt-precorrin-3b C17-methyltransferase OR precorrin-3B C17-methyltransferase (EC 2.1.1.131)
S-Adenosyl-L-methionine + Precorrin 4 <=> S-Adenosyl-homocysteine + H+ + Precorrin 5 (rxn03514; conditional)
  requires: Cobalt-precorrin-4 C11-methyltransferase (EC 2.1.1.133)
H2O + S-Adenosyl-L-methionine + Precorrin 5 <=> S-Adenosyl-homocysteine + Acetate + 2 H+ + Precorrin 6A (rxn03534; conditional)
  requires: Precorrin-6A synthase (EC 2.1.1.152)
2 S-Adenosyl-L-methionine + CoproporphyrinogenIII <=> 2 CO2 + 2 L-Methionine + ProtoporphyrinogenIX + 2 5'-Deoxyadenosine (rxn04704; conditional)
  requires: Similar to coproporphyrinogen III oxidase, oxygen-independent (EC 1.3.99.22) OR Coproporphyrinogen III oxidase, oxygen-independent (EC 1.3.99.22)
ProtoporphyrinogenIX + 3 mql7 <=> Protoporphyrin + 3 Menaquinol (rxn16331; gapfilling)
ATP + 1-Aminopropan-2-ol + Adenosylcobyric acid <=> ADP + Phosphate + H+ + Adenosyl cobinamide (rxn05054; conditional)
  requires: Adenosylcobinamide-phosphate synthase
3 O2 + ProtoporphyrinogenIX <=> 3 H2O2 + Protoporphyrin (rxn20627; gapfilling)